# Importin-8 (gene IPO8, UniProt O15397, HMDBP08468, locus 12p11.21); also called Imp8, Ran-binding protein 8, RanBP8

Organism: Homo sapiens
Location: Nucleus; Cytoplasm
General function: Involved in binding
Specific function: Seems to function in nuclear protein import, either by acting as autonomous nuclear transport receptor or as an adapter- like protein in association with the importin-beta subunit KPNB1. Acting autonomously, is thought to serve itself as receptor for nuclear localization signals (NLS) and to promote translocation of import substrates through the nuclear pore complex (NPC) by an energy requiring, Ran-dependent mechanism. At the nucleoplasmic side of the NPC, Ran binds to importin, the importin/substrate complex dissociates and importin is re-exported from the nucleus to the cytoplasm where GTP hydrolysis releases Ran. The directionality of nuclear import is thought to be conferred by an asymmetric distribution of the GTP- and GDP-bound forms of Ran between the cytoplasm and nucleus. In vitro mediates the nuclear import of SRP19
Domains: IBN_N (PF03810), Cse1 (PF08506)

## Associated metabolites
Guanosine triphosphate

## Gene Ontology
Function: protein transporter activity; substrate-specific transporter activity; transporter activity; binding
Process: intracellular protein transport; protein transport; transport; establishment of localization

## References
PMID 18669648, PMID 19690332, PMID 18691976, PMID 16541075, PMID 9214382, PMID 11682607